Transferases; Acyltransferases; Transferring groups other than amino-acyl groups
Rhea reaction RHEA:88235

Enzyme classification: EC 2.3.1.339, Transferases; Acyltransferases; Transferring groups other than amino-acyl groups
Equation: a fatty acyl-CoA + L-tyrosine = an N-(fatty acyl)-L-tyrosine + CoA + H(+)
Participants:
- a fatty acyl-CoA [fatty acyl-CoA(4−)]: CHEBI:77636; formula C22H31N7O17P3SR, charge -4; SMILES *C(=O)SCCNC(=O)CCNC(=O)[C@H](O)C(C)(C)COP(=O)([O-])OP(=O)([O-])OC[C@H]1O[C@@H](n2cnc3c(N)ncnc32)[C@H](O)[C@@H]1OP(=O)([O-])[O-]
- L-tyrosine [L-tyrosine zwitterion]: CHEBI:58315; formula C9H11NO3, charge 0; SMILES [NH3+][C@@H](Cc1ccc(O)cc1)C(=O)[O-]
- an N-(fatty acyl)-L-tyrosine [N-(fatty acyl)-L-tyrosine(1−)]: CHEBI:149739; formula C10H9NO4R, charge -1; SMILES *C(=O)N[C@@H](Cc1ccc(O)cc1)C(=O)[O-]
- CoA [coenzyme A(4−)]: CHEBI:57287; formula C21H32N7O16P3S, charge -4; SMILES CC(C)(COP(=O)([O-])OP(=O)([O-])OC[C@H]1O[C@@H](n2cnc3c(N)ncnc32)[C@H](O)[C@@H]1OP(=O)([O-])[O-])[C@@H](O)C(=O)NCCC(=O)NCCS
- H(+) [hydron]: CHEBI:15378; formula H, charge 1; SMILES [H+]
Status: approved, chemically balanced.
Cross-references: MetaCyc RXN-25788
General form of 9 reaction(s):
- heptanoyl-CoA + L-tyrosine = N-(heptanoyl)-L-tyrosine + CoA + H(+) (RHEA:88383)
- octanoyl-CoA + L-tyrosine = N-(octanoyl)-L-tyrosine + CoA + H(+) (RHEA:88387)
- nonanoyl-CoA + L-tyrosine = N-(nonanoyl)-L-tyrosine + CoA + H(+) (RHEA:88391)
- decanoyl-CoA + L-tyrosine = N-(decanoyl)-L-tyrosine + CoA + H(+) (RHEA:88395)
- undecanoyl-CoA + L-tyrosine = N-(undecanoyl)-L-tyrosine + CoA + H(+) (RHEA:88399)
- dodecanoyl-CoA + L-tyrosine = N-(dodecanoyl)-L-tyrosine + CoA + H(+) (RHEA:88403)
- (5Z)-dodecenoyl-CoA + L-tyrosine = N-[(5Z)-dodecenoyl]-L-tyrosine + CoA + H(+) (RHEA:88407)
- tridecanoyl-CoA + L-tyrosine = N-(tridecanoyl)-L-tyrosine + CoA + H(+) (RHEA:88411)
- tetradecanoyl-CoA + L-tyrosine = N-(tetradecanoyl)-L-tyrosine + CoA + H(+) (RHEA:88415)

Literature: PMID:37328106, PMID:34099916
